ferric-adenosine triphosphate complex
Homo sapiens, Comparative Toxicogenomics Database, MeSH C045858

Ferric-adenosine triphosphate complex results in increased degradation of protein:
- CYP2E1 (PMID 8531136)

Interactions in context:
- ferric-adenosine triphosphate complex inhibits the reaction [CYP2E1 protein results in increased oxidation of 4-nitrophenol] (PMID 8531136)
